Drug: Dimethylaminoethyl reserpilinate dihydrochloride (JAN)
KEGG drug D01950
Also called: Paratensiol

[Properties]
Formula: C26H35N3O5. 2HCl
Exact mass: 541.2110
Mol weight: 542.49

[Efficacy]
Antihypertensive

[Class]
Cardiovascular agent
DG01738  Centrally-acting antiadrenergic
DG01737  Rauwolfia alkaloid

[Classification]
Drug groups > Cardiovascular agent > DG01738  Centrally-acting antiadrenergic > DG01737  Rauwolfia alkaloid

[Comment]
Rauwolfia alkaloid
Same as: C13441

[Cross-references]
CAS: 3735-84-0
PubChem: 7849012
ChEBI: 34716
LigandBox: D01950
J-GLOBAL: J220.212C
